Organism: Pseudomonas aeruginosa PAO1
Location: Cell membrane
General function: Involved in oxidation-reduction process
Specific function: Transfer of electrons from NADH to the respiratory chain. The immediate electron acceptor for the enzyme is believed to be ubiquinone. Does not couple the redox reaction to proton translocation

## Reactions
NADH + Hydrogen ion + Acceptor <=> NAD + Reduced acceptor
Hydrogen ion + a ubiquinone + NADH <=> a ubiquinol + NAD
Hydrogen ion + a ubiquinone + NADH => a ubiquinol + NAD
NADH + acceptor => NAD + reduced acceptor

## Metabolites
2-Demethylmenaquinol 8; 2-Demethylmenaquinone 8; Copper; Cu(+); Hydrogen ion; Menaquinol 8; NAD; NADH; Ubiquinol-8; Ubiquinone-8

## Gene Ontology
Function: adenyl nucleotide binding; binding; catalytic activity; FAD or FADH2 binding; nucleoside binding; oxidoreductase activity; purine nucleoside binding
Process: metabolic process; oxidation reduction

Protein: NADH dehydrogenase (ndh, PA4538)